Isopentenyl diphosphate biosynthesis via DXP pathway in Rhizobium etli (strain ATCC 51251 / DSM 11541 / JCM 21823 / NBRC 15573 / CFN 42)

Class: Isoprenoid biosynthesis

Sub-pathway: isopentenyl diphosphate from 1-deoxy-D-xylulose 5-phosphate
Step 1 of 6: 1-deoxy-D-xylulose 5-phosphate reductoisomerase, gene dxr (RHE_CH03839), UniProt Q2K3K0, EC 1.1.1.267
  1-deoxy-D-xylulose 5-phosphate + NADPH + H(+) => 2-C-methyl-D-erythritol 4-phosphate + NADP(+) [RHEA:13717]
  Cofactors: Mg(2+), Mn(2+)
  Function: Catalyzes the NADPH-dependent rearrangement and reduction of 1-deoxy-D-xylulose-5-phosphate (DXP) to 2-C-methyl-D-erythritol 4-phosphate (MEP).
  Evidence for the pathway: by sequence model
Step 2 of 6: Bifunctional enzyme IspD/IspF, gene ispDF (RHE_CH01945), UniProt Q2K8V5, EC 2.7.7.60, 4.6.1.12
  2-C-methyl-D-erythritol 4-phosphate + CTP + H(+) = 4-CDP-2-C-methyl-D-erythritol + diphosphate [RHEA:13429]
  4-CDP-2-C-methyl-D-erythritol 2-phosphate = 2-C-methyl-D-erythritol 2,4-cyclic diphosphate + CMP [RHEA:23864]
  Cofactors: a divalent metal cation
  Function: Bifunctional enzyme that catalyzes the formation of 4-diphosphocytidyl-2-C-methyl-D-erythritol from CTP and 2-C-methyl-D-erythritol 4-phosphate (MEP) (IspD), and catalyzes the conversion of 4-diphosphocytidyl-2-C-methyl-D-erythritol 2-phosphate (CDP-ME2P) to 2-C-methyl-D-erythritol 2,4-cyclodiphosphate (ME-CPP) with a corresponding release of cytidine 5-monophosphate (CMP) (IspF).
  Evidence for the pathway: by sequence model
Step 3 of 6: 4-diphosphocytidyl-2-C-methyl-D-erythritol kinase, gene ispE (RHE_CH00873), UniProt Q2KBV2, EC 2.7.1.148
  4-CDP-2-C-methyl-D-erythritol + ATP = 4-CDP-2-C-methyl-D-erythritol 2-phosphate + ADP + H(+) [RHEA:18437]
  Function: Catalyzes the phosphorylation of the position 2 hydroxy group of 4-diphosphocytidyl-2C-methyl-D-erythritol.
  Evidence for the pathway: by sequence model
Step 4 of 6: Bifunctional enzyme IspD/IspF, gene ispDF (RHE_CH01945), UniProt Q2K8V5, EC 2.7.7.60, 4.6.1.12
  2-C-methyl-D-erythritol 4-phosphate + CTP + H(+) = 4-CDP-2-C-methyl-D-erythritol + diphosphate [RHEA:13429]
  4-CDP-2-C-methyl-D-erythritol 2-phosphate = 2-C-methyl-D-erythritol 2,4-cyclic diphosphate + CMP [RHEA:23864]
  Cofactors: a divalent metal cation
  Function: Bifunctional enzyme that catalyzes the formation of 4-diphosphocytidyl-2-C-methyl-D-erythritol from CTP and 2-C-methyl-D-erythritol 4-phosphate (MEP) (IspD), and catalyzes the conversion of 4-diphosphocytidyl-2-C-methyl-D-erythritol 2-phosphate (CDP-ME2P) to 2-C-methyl-D-erythritol 2,4-cyclodiphosphate (ME-CPP) with a corresponding release of cytidine 5-monophosphate (CMP) (IspF).
  Evidence for the pathway: by sequence model
Step 5 of 6: 4-hydroxy-3-methylbut-2-en-1-yl diphosphate synthase (flavodoxin), gene ispG (RHE_CH04009), UniProt Q2K333, EC 1.17.7.3
  (2E)-4-hydroxy-3-methylbut-2-enyl diphosphate + oxidized [flavodoxin] + H2O + 2 H(+) = 2-C-methyl-D-erythritol 2,4-cyclic diphosphate + reduced [flavodoxin] [RHEA:43604]
  Cofactors: [4Fe-4S] cluster
  Function: Converts 2C-methyl-D-erythritol 2,4-cyclodiphosphate (ME-2,4cPP) into 1-hydroxy-2-methyl-2-(E)-butenyl 4-diphosphate.
  Evidence for the pathway: by sequence model
